S1PR1 (Homo sapiens): relations recorded in PhosphoSitePlus

S1PR1 has its phosphorylation controlled by AKT1 [PMID 11583630, 25588843].